MNXR184446: phenylacetaldehyde oxime monooxygenase

Reaction: (R)-mandelonitrile + Flavin + 2 H2O = N-benzylformamide + Reduced flavin + O2
Not balanced or not checked.
Compounds:
- (R)-mandelonitrile (MNXM1106179; chebi:18450), C8H7NO, charge 0, SMILES N#C[C@H](O)C1=CC=CC=C1
- Flavin (MNXM729101; seedM:cpd11630), C12H9N4O2*, charge 0, SMILES [*]N1C2=CC(C)=C(C)C=C2N=C2C(=O)NC(=O)N=C21
- H2O (WATER; mnx:WATER), H2O, charge 0, SMILES [H]O[H]
- N-benzylformamide (MNXM3065; chebi:41117), C8H9NO, charge 0, SMILES O=CNCC1=CC=CC=C1
- Reduced flavin (MNXM728242; seedM:cpd21035), C12H11N4O2*, charge 0, SMILES [*]N1C2=CC(C)=C(C)C=C2NC2C(=O)NC(=O)N=C21
- O2 (MNXM735438; chebi:15379), O2, charge 0, SMILES O=O
EC numbers: 1.14.14.44 (phenylacetaldehyde oxime monooxygenase)

The same reaction in each source database:
- ModelSEED rxn42144: O2 + N-Benzylformamide + Reduced flavin = 2 H2O + H+ + Mandelonitrile + Flavin
